Reaction catalysed:
- alpha-D-galactose 1-phosphate + UTP + H(+) = UDP-alpha-D-galactose + diphosphate
Rhea reactions: alpha-D-galactose 1-phosphate + UTP + H(+) = UDP-alpha-D-galactose + diphosphate (RHEA:14209)

This is EC 2.7.7.10, UTP--hexose-1-phosphate uridylyltransferase.
Other names: Gal-1-P uridylyltransferase; galactose-1-phosphate uridylyltransferase
Class: Transferases (EC 2.-.-.-) > Transferring phosphorus-containing groups (EC 2.7.-.-) > Nucleotidyltransferases (EC 2.7.7.-)
Comments:
- alpha-D-glucose 1-phosphate can also act as acceptor, more slowly.
